Pseudogene
Organism: Homo sapiens
Source: Matrisome, subsubclass

Members (8):
ADAM5, ANXA2P2, BPIFA4P, CTSL3P, EGFEM1P, LPAL2, SERPINA13P, TNXA